A KEGG ortholog group

## Functional classification
KEGG Orthology (KO) > Not Included in Pathway or Brite > Unclassified: metabolism > Enzymes with EC numbers
Enzymes > 2. Transferases > 2.7  Transferring phosphorus-containing groups > 2.7.1  Phosphotransferases with an alcohol group as acceptor > 2.7.1.171  this ortholog

The ortholog described above: protein-fructosamine 3-kinase
KEGG ortholog K15522
Symbol: FN3K
EC: 2.7.1.171

## Genes in model organisms
Homo sapiens (human): FN3K
Mus musculus (house mouse): Fn3k
Rattus norvegicus (rat): Fn3k

## Cross-references
GO: 0030387

## References
Delpierre G et al. Identification, cloning, and heterologous expression of a mammalian fructosamine-3-kinase. Diabetes 49:1627-34 (2000) doi:10.2337/diabetes.49.10.1627
